Curated chemical-gene interactions, Comparative Toxicogenomics Database (part 37 of 37)
Organism: Homo sapiens

- the compound promotes the reaction [Celecoxib results in decreased cell population proliferation], in Brain, Cell Line, Tumor (PMID 21737646)
- the compound results in decreased cell population proliferation, in Brain, Cell Line, Tumor (PMID 21737646)
- the compound results in decreased cell population proliferation, in Osteocytes, Cell Line, Tumor (PMID 20646843)
- the compound results in decreased cell population proliferation, in Leukocytes, Cell Line, Tumor (PMID 21067264)
- the compound results in decreased cell population proliferation, in Epithelium, Cell Line, Tumor (PMID 19351772)
- the compound results in decreased cell population proliferation, in Blood, Cell Line, Tumor (PMID 19099629, 25130820)
- the compound results in decreased cell population proliferation, in Embryo, Mammalian, Stem Cells (PMID 31711903)
- the compound results in increased cell population proliferation, in Brain, Cell Line, Tumor (PMID 19440698)
- the compound affects cellular calcium ion homeostasis, in Hepatocytes, Cells, Cultured, Intracellular Space (PMID 35156134)
- the compound affects cellular calcium ion homeostasis, in Neurons, Cell Line, Tumor (PMID 34748853)
- [the compound affects cellular calcium ion homeostasis] which results in increased abundance of Calcium, in Hepatocytes, Cells, Cultured, Intracellular Space (PMID 35156134)
- [the compound affects cellular calcium ion homeostasis] which results in increased abundance of Calcium, in Neurons, Cell Line, Tumor (PMID 34748853)
- cobaltous chloride inhibits the reaction [the compound inhibits the reaction [[Colforsin affects cellular glucose homeostasis] which results in increased abundance of Glucose]], in Placenta, Cell Line, Tumor (PMID 38296531)
- cobaltous chloride inhibits the reaction [the compound inhibits the reaction [[[Colforsin affects cellular glucose homeostasis] which results in increased glucose import] which results in increased import of Glucose]], in Placenta, Cell Line, Tumor (PMID 38296531)
- the compound inhibits the reaction [[Colforsin affects cellular glucose homeostasis] which results in increased abundance of Glucose], in Placenta, Cell Line, Tumor (PMID 38296531)
- the compound inhibits the reaction [[[Colforsin affects cellular glucose homeostasis] which results in increased glucose import] which results in increased import of Glucose], in Placenta, Cell Line, Tumor (PMID 38296531)
- ferrostatin-1 inhibits the reaction [[the compound affects cellular iron ion homeostasis] which results in increased abundance of Iron], in Hep G2 Cells (PMID 39147356)
- the compound affects cellular iron ion homeostasis, in Hep G2 Cells (PMID 39147356)
- [the compound affects cellular iron ion homeostasis] which results in increased abundance of Iron, in Hep G2 Cells (PMID 39147356)
- CEBPA protein affects the reaction [the compound results in decreased cellular metabolic process], in Hepatocytes, Cells, Cultured, Mitochondria (PMID 32623605)
- [cobaltous chloride co-treated with the compound co-treated with Colforsin] results in decreased cellular metabolic process, in Placenta, Cell Line, Tumor (PMID 38296531)
- [the compound co-treated with Colforsin] results in decreased cellular metabolic process, in Placenta, Cell Line, Tumor (PMID 38296531)
- the compound inhibits the reaction [Cyclophosphamide results in decreased cellular metabolic process], in Eye, Cell Line, Tumor (PMID 34658283)
- the compound inhibits the reaction [Oxidopamine results in decreased cellular metabolic process], in Dopaminergic Neurons, Cell Line, Tumor (PMID 32167238)
- the compound results in decreased cellular metabolic process, in Hepatocytes, Cells, Cultured, Mitochondria (PMID 32623605)
- the compound results in decreased cellular metabolic process, in Hepatocytes, Cell Line (PMID 33007364)
- the compound results in decreased cellular metabolic process, in Hep G2 Cells (PMID 33901630)
- the compound results in decreased cellular metabolic process, in Neurons, Cell Line, Tumor (PMID 34748853)
- CEBPA protein affects the reaction [the compound results in decreased cellular respiration], in Hepatocytes, Cells, Cultured (PMID 32623605)
- the compound results in decreased cellular respiration, in Hepatocytes, Cells, Cultured (PMID 32623605)
- the compound results in increased cellular response to DNA damage stimulus, in Kidney, Cell Line, Tumor (PMID 29845424)
- the compound results in increased cellular senescence, in Leukocytes, Cell Line, Tumor (PMID 21067264)
- Acetylcysteine inhibits the reaction [[the compound affects cholesterol metabolic process] which results in increased abundance of Cholesterol], in Hepatocytes, Cell Line (PMID 33007364)
- Ascorbic Acid inhibits the reaction [[the compound affects cholesterol metabolic process] which results in increased abundance of Cholesterol], in Hepatocytes, Cell Line (PMID 33007364)
- ferrostatin-1 inhibits the reaction [[the compound affects cholesterol metabolic process] which results in increased abundance of Cholesterol], in Hep G2 Cells (PMID 39147356)
- the compound affects cholesterol metabolic process, in Hepatocytes, Cell Line (PMID 33007364)
- the compound affects cholesterol metabolic process, in Hep G2 Cells (PMID 39147356)
- [the compound affects cholesterol metabolic process] which results in increased abundance of Cholesterol, in Hepatocytes, Cell Line (PMID 33007364)
- [the compound affects cholesterol metabolic process] which results in increased abundance of Cholesterol, in Hep G2 Cells (PMID 39147356)
- ferrostatin-1 inhibits the reaction [[the compound results in increased detection of oxidative stress] which results in decreased abundance of Glutathione], in Hep G2 Cells (PMID 39147356)
- ferrostatin-1 inhibits the reaction [[the compound results in increased detection of oxidative stress] which results in increased abundance of Malondialdehyde], in Hep G2 Cells (PMID 39147356)
- ferrostatin-1 inhibits the reaction [[the compound results in increased detection of oxidative stress] which results in increased abundance of Reactive Oxygen Species], in Hep G2 Cells (PMID 39147356)
- the compound results in increased detection of oxidative stress, in Hep G2 Cells (PMID 39147356)
- [the compound results in increased detection of oxidative stress] which results in decreased abundance of Glutathione, in Hep G2 Cells (PMID 39147356)
- [the compound results in increased detection of oxidative stress] which results in increased abundance of Malondialdehyde, in Hep G2 Cells (PMID 39147356)
- [the compound results in increased detection of oxidative stress] which results in increased abundance of Reactive Oxygen Species, in Hep G2 Cells (PMID 39147356)
- the compound affects DNA methylation, in Hepatocytes, Cells, Cultured, Cell Nucleus (PMID 28853863)
- the compound results in increased folate import across plasma membrane, in Placenta, Cell Line, Tumor (PMID 29223574)
- cobaltous chloride inhibits the reaction [the compound inhibits the reaction [[Colforsin results in increased glucose import] which results in increased abundance of Glucose]], in Placenta, Cell Line, Tumor (PMID 38296531)
- the compound inhibits the reaction [[Colforsin results in increased glucose import] which results in increased abundance of Glucose], in Placenta, Cell Line, Tumor (PMID 38296531)
- the compound affects glutathione biosynthetic process, in Hepatocytes, Cells, Cultured (PMID 30426164)
- Acetylcysteine inhibits the reaction [[the compound affects glutathione metabolic process] which results in decreased abundance of Glutathione], in Hepatocytes, Cell Line (PMID 33007364)
- allyl sulfide inhibits the reaction [[the compound affects glutathione metabolic process] which results in decreased abundance of Glutathione], in Hepatocytes, Cell Line (PMID 33007364)
- the compound affects glutathione metabolic process, in Hepatocytes, Cell Line, Tumor (PMID 26921665)
- the compound affects glutathione metabolic process, in Hepatocytes, Cell Line (PMID 33007364)
- [the compound affects glutathione metabolic process] which results in decreased abundance of Glutathione, in Hepatocytes, Cell Line, Tumor (PMID 26921665)
- [the compound affects glutathione metabolic process] which results in decreased abundance of Glutathione, in Hepatocytes, Cell Line (PMID 33007364)
- the compound affects head development, in Head (PMID 28635121)
- the compound results in decreased hexokinase activity, in Erythrocytes (PMID 28266800)
- the compound results in decreased histone deacetylase activity, in Spleen, Cell Line (PMID 33770205)
- [the compound co-treated with Arsenic Trioxide] results in increased histone H3 acetylation, in Precursor Cells, B-Lymphoid, Cell Line, Tumor (PMID 25815518)
- the compound inhibits the reaction [manganese chloride results in decreased histone H3 acetylation], in Astrocytes, Cell Line (PMID 29778792)
- the compound inhibits the reaction [manganese chloride results in decreased histone H3 acetylation], in Brain (PMID 29778792)
- the compound results in increased histone H3 acetylation, in Embryonic Stem Cells (PMID 22723015)
- the compound results in increased histone H3 acetylation, in Ovary, Cell Line, Tumor (PMID 24200999)
- the compound results in increased histone H3 acetylation, in MCF-7 Cells (PMID 29225137)
- the compound results in increased histone H3 acetylation, in Kidney, Cell Line, Tumor (PMID 29845424)
- the compound inhibits the reaction [manganese chloride results in decreased histone H4 acetylation], in Astrocytes, Cell Line (PMID 29778792)
- the compound inhibits the reaction [manganese chloride results in decreased histone H4 acetylation], in Brain (PMID 29778792)
- the compound results in increased histone H4 acetylation, in Ovary, Cell Line, Tumor (PMID 24200999)
- the compound results in increased histone H4 acetylation, in Breast, Cell Line, Tumor (PMID 26378038)
- the compound results in increased histone H4 acetylation, in Kidney, Cell Line, Tumor (PMID 29845424)
- the compound affects homeostasis of number of cells, in Neurons, Cell Line (PMID 23527032)
- [the compound co-treated with Vincristine] affects intracellular distribution of mitochondria, in Lymphocytes, Cell Line, Tumor (PMID 25446377)
- the compound inhibits the reaction [manganese chloride results in decreased L-glutamate import], in Astrocytes, Cell Line (PMID 29778792)
- the compound results in increased L-glutamate import, in Astrocytes, Cell Line (PMID 29778792)
- the compound results in increased lipid biosynthetic process, in Hepatocytes, Cell Line, Tumor (PMID 27089845)
- the compound results in increased lipid biosynthetic process, in Dermis, Stem Cells, Hepatocytes, Cells, Cultured (PMID 25716160)
- the compound results in increased lipid biosynthetic process, in Hepatocytes, Cells, Cultured (PMID 30426164)
- Acetylcysteine inhibits the reaction [[the compound affects lipid catabolic process] which results in increased abundance of Malondialdehyde], in Hepatocytes, Cell Line (PMID 33007364)
- allyl sulfide inhibits the reaction [[the compound affects lipid catabolic process] which results in increased abundance of Malondialdehyde], in Hepatocytes, Cell Line (PMID 33007364)
- Ascorbic Acid inhibits the reaction [[the compound affects lipid catabolic process] which results in increased abundance of Malondialdehyde], in Hepatocytes, Cell Line (PMID 33007364)
- the compound affects lipid catabolic process, in Hepatocytes, Cell Line (PMID 33007364)
- [the compound affects lipid catabolic process] which results in increased abundance of Malondialdehyde, in Hepatocytes, Cell Line (PMID 33007364)
- Acetylcysteine inhibits the reaction [the compound results in increased lipid droplet formation], in Hepatocytes, Cell Line (PMID 33007364)
- allyl sulfide inhibits the reaction [the compound results in increased lipid droplet formation], in Hepatocytes, Cell Line (PMID 33007364)
- CYP2E1 protein affects the reaction [the compound results in increased lipid droplet formation], in Hepatocytes, Cell Line (PMID 33007364)
- FABP4 protein promotes the reaction [the compound results in increased lipid droplet formation], in Hep G2 Cells (PMID 33901630)
- ferrostatin-1 inhibits the reaction [the compound results in increased lipid droplet formation], in Hep G2 Cells (PMID 39147356)
- NR1I2 protein affects the reaction [the compound results in increased lipid droplet formation], in Hep G2 Cells (PMID 33901630)
- the compound promotes the reaction [FABP4 protein results in increased lipid droplet formation], in Hep G2 Cells (PMID 33901630)
- the compound promotes the reaction [NR1I2 protein results in increased lipid droplet formation], in Hep G2 Cells (PMID 33901630)
- the compound results in increased lipid droplet formation, in Hepatocytes, Cell Line (PMID 33007364)
- the compound results in increased lipid droplet formation, in Hep G2 Cells (PMID 33901630, 39147356)
- the compound results in increased lipid droplet formation, in Liver, Cell Line (PMID 37046073)
- the compound affects lipid metabolic process, in Hep G2 Cells (PMID 35156134)
- the compound affects lipid metabolic process, in Hepatocytes, Cells, Cultured (PMID 35156134)
- [the compound affects lipid metabolic process] which results in increased abundance of Lipids, in Hep G2 Cells (PMID 35156134)
- [the compound affects lipid metabolic process] which results in increased abundance of Lipids, in Hepatocytes, Cells, Cultured (PMID 35156134)
- the compound results in decreased mitotic G2 phase, in Neurons, Cell Line (PMID 23527032)
- the compound results in increased natural killer cell mediated cytotoxicity, in Hepatocytes, Cell Line (PMID 32060585)
- [the compound results in increased natural killer cell mediated cytotoxicity] which results in increased secretion of IFNG protein, in Hepatocytes, Cell Line (PMID 32060585)
- the compound results in increased negative regulation of ATP biosynthetic process, in Liver, Hepatocytes, Cells, Cultured (PMID 29501571)
- the compound results in increased negative regulation of ATP biosynthetic process, in Induced Pluripotent Stem Cells, Cell Line (PMID 33147516)
- the compound results in increased negative regulation of cell growth, in Cell Line, Tumor, Neurons (PMID 37210002)
- the compound affects negative regulation of cell population proliferation, in Ovary, Cell Line, Tumor (PMID 22580532)
- the compound results in increased negative regulation of cell population proliferation, in Hep G2 Cells (PMID 32949729)
- the compound results in increased negative regulation of cell population proliferation, in Induced Pluripotent Stem Cells (PMID 32949729)
- the compound results in increased negative regulation of cell population proliferation, in Neural Stem Cells (PMID 32949729)
- the compound results in increased negative regulation of cell population proliferation, in Induced Pluripotent Stem Cells, Cell Line, Embryoid Bodies (PMID 34742744)
- the compound results in increased negative regulation of cell population proliferation, in Cell Line, Tumor, Neurons (PMID 37210002)
- the compound affects negative regulation of mitotic cell cycle, in Ovary, Cell Line, Tumor (PMID 22580532)
- the compound results in increased negative regulation of mitotic cell cycle, in Kidney, Cell Line, Tumor (PMID 29845424)
- the compound results in decreased neural crest cell migration, in Neural Stem Cells, Cell Line (PMID 26238599)
- the compound results in decreased neuron differentiation, in Stem Cells, Cells, Cultured (PMID 29775723)
- the compound results in decreased neuron projection, in Cell Line, Tumor, Neurons (PMID 37210002)
- the compound results in increased palmitic acid biosynthetic process, in Liver, Cell Line, Tumor (PMID 30003287)
- [the compound co-treated with Arsenic Trioxide] results in increased positive regulation of apoptotic process, in Precursor Cells, B-Lymphoid, Cell Line, Tumor (PMID 25815518)
- the compound results in increased positive regulation of apoptotic process, in Hep G2 Cells (PMID 28762043)
- the compound results in increased positive regulation of apoptotic process, in Induced Pluripotent Stem Cells, Cell Line, Embryoid Bodies (PMID 34742744)
- the compound results in decreased positive regulation of ATP biosynthetic process, in Hepatocytes, Cell Line, Tumor (PMID 26921665)
- 3-methyladenine inhibits the reaction [the compound results in increased positive regulation of autophagy], in Lymphocytes, Cell Line, Tumor (PMID 25446377)
- the compound results in increased positive regulation of autophagy, in Lymphocytes, Cell Line, Tumor (PMID 25446377)
- CYP2B6 protein promotes the reaction [the compound results in increased positive regulation of cell death], in Hep G2 Cells (PMID 28762043)
- CYP2C19 protein promotes the reaction [the compound results in increased positive regulation of cell death], in Hep G2 Cells (PMID 28762043)
- the compound affects positive regulation of cell death, in Ovary, Cell Line, Tumor (PMID 22580532)
- the compound inhibits the reaction [Arsenic Trioxide results in increased positive regulation of cell death], in Lymphocytes, Cell Line, Tumor (PMID 25446377)
- the compound promotes the reaction [Arsenic Trioxide results in increased positive regulation of cell death], in U937 Cells (PMID 25446377)
- the compound promotes the reaction [benzyloxycarbonylleucyl-leucyl-leucine aldehyde inhibits the reaction [Arsenic Trioxide results in increased positive regulation of cell death]], in Lymphocytes, Cell Line, Tumor (PMID 25446377)
- the compound results in increased positive regulation of cell death, in Hep G2 Cells (PMID 25745980)
- the compound results in increased positive regulation of cell death, in Lymphocytes, Cell Line, Tumor (PMID 25446377)
- the compound results in increased positive regulation of cell death, in U937 Cells (PMID 25446377)
- the compound results in increased positive regulation of cell death, in Neural Stem Cells, Cells, Cultured (PMID 28001369)
- [the compound co-treated with Arsenic Trioxide] affects positive regulation of cell population proliferation, in Precursor Cells, B-Lymphoid, Cell Line, Tumor (PMID 25815518)
- the compound results in increased positive regulation of cytosolic calcium ion concentration, in Hep G2 Cells (PMID 28762043)
- the compound promotes the reaction [[INHBA protein co-treated with Dimethyl Sulfoxide co-treated with HGF protein co-treated with OSM protein co-treated with Dexamethasone] results in increased positive regulation of hepatocyte differentiation], in Hepatocytes, Cell Line (PMID 25084468)
- the compound results in increased positive regulation of hepatocyte differentiation, in Hepatocytes, Cell Line (PMID 25084468)
- [the compound co-treated with Arsenic Trioxide] results in decreased positive regulation of histone H3-K9 dimethylation, in Precursor Cells, B-Lymphoid, Cell Line, Tumor (PMID 25815518)
- CYP2B6 protein promotes the reaction [the compound results in increased positive regulation of lipid storage], in Hep G2 Cells (PMID 28762043)
- CYP2C9 protein inhibits the reaction [CYP2B6 protein promotes the reaction [the compound results in increased positive regulation of lipid storage]], in Hep G2 Cells, Mitochondria (PMID 28762043)
- [the compound co-treated with Vincristine co-treated with benzyloxycarbonylleucyl-leucyl-leucine aldehyde] results in decreased positive regulation of mitochondrial membrane potential, in Lymphocytes, Cell Line, Tumor (PMID 25446377)
- [the compound co-treated with Vincristine] inhibits the reaction [benzyloxycarbonylleucyl-leucyl-leucine aldehyde inhibits the reaction [Arsenic Trioxide results in increased positive regulation of mitochondrial membrane potential]], in Lymphocytes, Cell Line, Tumor (PMID 25446377)
- [the compound co-treated with Vincristine] promotes the reaction [[Arsenic Trioxide co-treated with benzyloxycarbonylleucyl-leucyl-leucine aldehyde] results in decreased positive regulation of mitochondrial membrane potential], in Lymphocytes, Cell Line, Tumor (PMID 25446377)
- [the compound co-treated with Vincristine] promotes the reaction [Arsenic Trioxide results in decreased positive regulation of mitochondrial membrane potential], in Lymphocytes, Cell Line, Tumor (PMID 25446377)
- the compound results in decreased positive regulation of mitochondrial membrane potential, in Hep G2 Cells, Mitochondria (PMID 25745980)
- the compound results in decreased positive regulation of mitochondrial membrane potential, in Hep G2 Cells (PMID 28762043)
- the compound results in decreased positive regulation of protein import into nucleus, in Pluripotent Stem Cells, Cells, Cultured (PMID 24154490)
- the compound results in decreased positive regulation of reactive oxygen species biosynthetic process, in Hep G2 Cells, Mitochondria (PMID 25745980)
- the compound results in increased positive regulation of reactive oxygen species biosynthetic process, in Hep G2 Cells (PMID 28762043)
- CYP2B6 protein promotes the reaction [the compound results in increased positive regulation of superoxide anion generation], in Hep G2 Cells, Mitochondria (PMID 28762043)
- CYP2C9 protein inhibits the reaction [CYP2B6 protein promotes the reaction [the compound results in increased positive regulation of superoxide anion generation]], in Hep G2 Cells, Mitochondria (PMID 28762043)
- the compound results in increased positive regulation of superoxide anion generation, in Hep G2 Cells, Mitochondria (PMID 28762043)
- the compound results in increased reactive oxygen species biosynthetic process, in Hepatocytes, Cell Line, Tumor (PMID 27089845)
- the compound results in increased reactive oxygen species biosynthetic process, in Hepatocytes, Cells, Cultured (PMID 30426164)
- Acetylcysteine inhibits the reaction [[the compound affects reactive oxygen species metabolic process] which results in increased abundance of Reactive Oxygen Species], in Hepatocytes, Cell Line (PMID 33007364)
- allyl sulfide inhibits the reaction [[the compound affects reactive oxygen species metabolic process] which results in increased abundance of Reactive Oxygen Species], in Hepatocytes, Cell Line (PMID 33007364)
- Ascorbic Acid inhibits the reaction [[the compound affects reactive oxygen species metabolic process] which results in increased abundance of Reactive Oxygen Species], in Hepatocytes, Cell Line (PMID 33007364)
- CYP2E1 protein affects the reaction [[the compound affects reactive oxygen species metabolic process] which results in increased abundance of Reactive Oxygen Species], in Hepatocytes, Cell Line (PMID 33007364)
- the compound affects reactive oxygen species metabolic process, in Hepatocytes, Cell Line (PMID 33007364)
- the compound affects reactive oxygen species metabolic process, in Hep G2 Cells (PMID 35156134)
- the compound affects reactive oxygen species metabolic process, in Hepatocytes, Cells, Cultured (PMID 35156134)
- the compound affects reactive oxygen species metabolic process, in Neurons, Cell Line, Tumor (PMID 34748853)
- [the compound affects reactive oxygen species metabolic process] which results in increased abundance of Reactive Oxygen Species, in Hepatocytes, Cell Line (PMID 33007364)
- [the compound affects reactive oxygen species metabolic process] which results in increased abundance of Reactive Oxygen Species, in Hep G2 Cells (PMID 35156134)
- [the compound affects reactive oxygen species metabolic process] which results in increased abundance of Reactive Oxygen Species, in Hepatocytes, Cells, Cultured (PMID 35156134)
- [the compound affects reactive oxygen species metabolic process] which results in increased abundance of Reactive Oxygen Species, in Neurons, Cell Line, Tumor (PMID 34748853)
- the compound inhibits the reaction [[Oxidopamine affects reactive oxygen species metabolic process] which results in increased abundance of Reactive Oxygen Species], in Dopaminergic Neurons, Cell Line, Tumor, Intracellular Space (PMID 32167238)
- [5,7-dimethoxycoumarin co-treated with the compound] affects regulation of melanin biosynthetic process, in Cell Line, Tumor (PMID 23001511)
- the compound affects regulation of mitochondrial membrane potential, in Hepatocytes, Cell Line, Tumor (PMID 27089845)
- the compound affects regulation of mitochondrial membrane potential, in Hepatocytes, Cells, Cultured (PMID 30426164)
- the compound affects regulation of neurogenesis, in Neurons, Cell Line (PMID 23527032)
- Acetylcysteine inhibits the reaction [[the compound co-treated with Cladribine] results in increased response to oxidative stress], in B-Lymphocytes, Tumor Cells, Cultured (PMID 19006566)
- Acetylcysteine inhibits the reaction [[the compound co-treated with fludarabine] results in increased response to oxidative stress], in B-Lymphocytes, Tumor Cells, Cultured (PMID 19006566)
- Acetylcysteine inhibits the reaction [the compound results in increased response to oxidative stress], in B-Lymphocytes, Tumor Cells, Cultured (PMID 19006566)
- [Cisplatin co-treated with Pemetrexed] promotes the reaction [the compound results in increased response to oxidative stress], in Epithelium, Cell Line, Tumor (PMID 19351772)
- [the compound co-treated with Cladribine] results in increased response to oxidative stress, in B-Lymphocytes, Tumor Cells, Cultured (PMID 19006566)
- [the compound co-treated with fludarabine] results in increased response to oxidative stress, in B-Lymphocytes, Tumor Cells, Cultured (PMID 19006566)
- the compound results in increased response to oxidative stress, in B-Lymphocytes, Tumor Cells, Cultured (PMID 19006566)
- the compound results in increased response to oxidative stress, in Epithelium, Cell Line, Tumor (PMID 19351772)
- the compound affects response to toxic substance, in Embryonic Stem Cells, Cell Line (PMID 23179753)
- the compound affects superoxide anion generation, in Hepatocytes, Cells, Cultured, Mitochondria (PMID 30426164)
- [the compound results in decreased testosterone secretion] which results in decreased secretion of Testosterone, in Testis, Cells, Cultured (PMID 37505509)
- the compound results in increased triglyceride biosynthetic process, in Liver, Cell Line, Tumor (PMID 30003287)
- Ascorbic Acid inhibits the reaction [[the compound affects triglyceride metabolic process] which results in increased abundance of Triglycerides], in Hepatocytes, Cell Line (PMID 33007364)
- ferrostatin-1 inhibits the reaction [[the compound affects triglyceride metabolic process] which results in increased abundance of Triglycerides], in Hep G2 Cells (PMID 39147356)
- NR1I2 protein affects the reaction [[the compound affects triglyceride metabolic process] which results in increased abundance of Triglycerides], in Hep G2 Cells, Intracellular Space (PMID 33901630)
- Triglycerides inhibits the reaction [[the compound affects triglyceride metabolic process] which results in increased abundance of Triglycerides], in Hepatocytes, Cell Line (PMID 33007364)
- the compound affects triglyceride metabolic process, in Hepatocytes, Cell Line (PMID 33007364)
- the compound affects triglyceride metabolic process, in Hep G2 Cells, Intracellular Space (PMID 33901630)
- the compound affects triglyceride metabolic process, in Hepatocytes, Cell Line, Transformed (PMID 34778935)
- the compound affects triglyceride metabolic process, in Hepatocytes, Cells, Cultured (PMID 39423997)
- the compound affects triglyceride metabolic process, in Hep G2 Cells (PMID 39147356)
- [the compound affects triglyceride metabolic process] which affects the abundance of Triglycerides, in Hepatocytes, Cell Line, Transformed (PMID 34778935)
- [the compound affects triglyceride metabolic process] which results in increased abundance of Triglycerides, in Hepatocytes, Cell Line (PMID 33007364)
- [the compound affects triglyceride metabolic process] which results in increased abundance of Triglycerides, in Hep G2 Cells, Intracellular Space (PMID 33901630)
- [the compound affects triglyceride metabolic process] which results in increased abundance of Triglycerides, in Hepatocytes, Cells, Cultured (PMID 39423997)
- [the compound affects triglyceride metabolic process] which results in increased abundance of Triglycerides, in Hep G2 Cells (PMID 39147356)
- the compound promotes the reaction [[FABP4 protein affects triglyceride metabolic process] which results in increased abundance of Triglycerides], in Hep G2 Cells, Intracellular Space (PMID 33901630)
- the compound promotes the reaction [[NR1I2 protein affects triglyceride metabolic process] which results in increased abundance of Triglycerides], in Hep G2 Cells, Intracellular Space (PMID 33901630)
- the compound affects xenobiotic metabolic process (PMID 25745819)

Compound: Valproic Acid (MeSH D014635)
